SNX41 (SGD:S000002833)
Organism: Saccharomyces cerevisiae S288C
Type: Gene Ontology causal activity model

Annotated activities:
- SNX41 acts in retrograde transport, endosome to Golgi [mutant phenotype: PMID 12554655]
- SNX41 has phosphatidylinositol binding [direct assay: PMID 11557775]
- SNX41 has phosphatidylinositol-3-phosphate binding [direct assay: PMID 11557775]
Other statements:
- SNX41 (located in endosome) [direct assay: PMID 12554655]